# unconventional SNARE in the endoplasmic reticulum protein 1
KEGG ortholog K08507
Symbol: USE1

## Pathways
* SNARE interactions in vesicular transport (map04130)

## Functional classification
* KEGG Orthology (KO) > Brite Hierarchies > Protein families: genetic information processing > Membrane trafficking
* Membrane trafficking > SNARE > SNAP-25[C] (Qc) > Use1

## Genes in model organisms
* Homo sapiens (human): USE1
* Mus musculus (house mouse): Use1
* Drosophila melanogaster (fruit fly): Use1
* Caenorhabditis elegans (nematode): use-1
* Saccharomyces cerevisiae (budding yeast): USE1
* Arabidopsis thaliana (thale cress): AT1G54110, AT3G55600
* Rattus norvegicus (rat): Use1
* Danio rerio (zebrafish): use1
* Oryza sativa japonica (Japanese rice): 4329112, 4346146, 9271609

## References
* Nakajima K et al. Involvement of BNIP1 in apoptosis and endoplasmic reticulum membrane fusion. EMBO J 23:3216-26 (2004) doi:10.1038/sj.emboj.7600333
